3-OXO-EICOSAPENTAENOYL-ACP (cpd22044) in ModelSEED biochemistry

formula C36H56N3O10PR2S, charge 0; SMILES *[NH2+][C@@H](COP(=O)([O-])OCC(C)(C)[C@@H](O)C(=O)NCCC(=O)NCCSC(=O)CC(=O)CCC/C=C\C/C=C\C/C=C\C/C=C\C/C=C\CC)C(*)=O

Synonyms: 3-oxo-docosapentaenoyl [acp]; a (7Z,10Z,13Z,16Z,19Z)-3-oxodocosa-7,10,13,16,19-pentaenoyl-[acp]; a 3-oxodocosapentaenoyl-[acp]; a 3-oxodocosapentaenoyl-[acyl-carrier-protein]

MetaCyc 3-OXO-EICOSAPENTAENOYL-ACP

Formed in:
- Malonyl-acyl-carrierprotein- + EICOSAPENTAENOYL-ACP <=> CO2 + ACP + 3-OXO-EICOSAPENTAENOYL-ACP (rxn23309)
Consumed in:
- NADPH + H+ + 3-OXO-EICOSAPENTAENOYL-ACP <=> NADP + 3-HYDROXY-DOCOSAPENTAENOYL-ACP (rxn23310, EC 1.1.1.100)